Candidate Homo sapiens genes, from OCR of the figure and alias matching: SST, GHRH, GHRHR, IGF2R, GHR, IGFALS, IGF1, IGF2, IGF1R

Caption: IGF signaling pathway. Genes included in this analysis were SST, SSTR1-5, GHRH, GHRHR, GHR, IGF1, IGF1R, IGFBP1-6, IGF2-AS, IGF2R, IGFALS, INSR, IRS1, IRS2 (shown in ) and POU1F1, GNRH1, and GNRHR (not shown); the insulin receptor is encoded by a single gene, INSR, from which alternate splicing during transcription results in either IRA or IRB isoforms; the insulin gene (INS) was not genotyped, and genes in PI3k/Akt/mTOR and Ras-MAPK pathway were not included in this analysis.
Paper: Insulin-like Growth Factor Pathway Genetic Polymorphisms, Circulating IGF1 and IGFBP3, and Prostate Cancer Survival. Yin Cao, et al. J Natl Cancer Inst. 2014 Jun;106(6):dju085. PMC4081624, Figure 1
Pathway figure: IGF signaling pathway
